AFF1 (AF4/FMR2 family, member 1)
Signalling relations curated in SPIKE. Organism: Homo sapiens.

- Interacts with: SMAD9 (Y2H) [PMID 15231748]